A biochemical reaction

[Equation]
Cetraxate benzyl ester + H2O <=> Cetraxate + Benzyl alcohol

[Compounds]
- H2O (C00001, H2O)
- Benzyl alcohol (C00556, C7H8O)
- Cetraxate (C01564, C17H23NO4)
- Cetraxate benzyl ester (C03256, C24H29NO4)

[Substrate-product pairs]
- Cetraxate / Cetraxate benzyl ester (RC00020)
- Benzyl alcohol / Cetraxate benzyl ester (RC00041)

This reaction is cetraxate-benzyl-ester benzylhydrolase.
KEGG reaction R03612

[Enzymes]
- cetraxate benzylesterase (EC 3.1.1.70)

[Cross-references]
- RHEA: 23463
